Regulator: Jervine
Type: chemical
Organism: Homo sapiens
Identifier: CHEBI:6088

Targets:
1. Jervine (chemical) down-regulates SMO by chemical inhibition. PMID 16112412, PMID 21679342